Causal activity model. Organism: Homo sapiens.

1. activity of NMI [direct assay: PMID 25088258]
   part of: positive regulation of receptor signaling pathway via STAT [PMID 25088258]

2. activity of NMI [direct assay: PMID 25088258]
   part of: response to heat [PMID 25088258]

3. heat shock protein binding, enabled by NMI [physical interaction: PMID 25088258]

4. molecular adaptor activity, enabled by NMI [direct assay: PMID 9989503]
Other statements:
- NMI (active in cytoplasm) [direct assay: PMID 25088258]
- NMI (active in nucleus) [direct assay: PMID 25088258]

Gene products: NMI

Model: enabled by NMI Hsap PMID:25088258, PMID:9989503